DNA-directed RNA polymerase I subunit RPA49
KEGG ortholog K03005
Symbol: RPA49, POLR1E

Pathways
* RNA polymerase (map03020)

Functional classification
* KEGG Orthology (KO) > Brite Hierarchies > Protein families: genetic information processing > Transcription machinery
* Transcription machinery > Eukaryotic type > RNA polymerase I system > RNA polymerase I > Pol I specific subunits
* RNA polymerases [br01611.html] > RNA polymerases in prokaryotes and eukaryotes

Genes in model organisms
* Homo sapiens (human): POLR1E
* Mus musculus (house mouse): Polr1e
* Drosophila melanogaster (fruit fly): Polr1E
* Saccharomyces cerevisiae (budding yeast): RPA49
* Arabidopsis thaliana (thale cress): AT3G13940
* Rattus norvegicus (rat): Polr1e
* Danio rerio (zebrafish): polr1e
* Schizosaccharomyces pombe (fission yeast): rpa49
* Oryza sativa japonica (Japanese rice): 4350918

References
* Werner M et al. Structure-function analysis of RNA polymerases I and III. Curr Opin Struct Biol 19:740-5 (2009) doi:10.1016/j.sbi.2009.10.005
* Kuhn CD et al. Functional architecture of RNA polymerase I. Cell 131:1260-72 (2007) doi:10.1016/j.cell.2007.10.051
